SEPTIN1 (Homo sapiens): relations recorded in Comparative Toxicogenomics Database

SEPTIN1 is affected by 17beta-hydroxy-17-methylestra-4,9,11-trien-3-one [PMID 17010196]; 2-palmitoylglycerol [PMID 37199045]; N(alpha)-methyl-L-tryptophan [PMID 31054353]; diuron [PMID 35967413]; nickel atom [PMID 25583101]; valproic acid [PMID 29154799].